RHEA:71447: D-alanine(in) + Na(+)(in) = D-alanine(out) + Na(+)(out)

Left side:
- D-alanine [D-alanine zwitterion] (inside): CHEBI:57416; formula C3H7NO2, charge 0; SMILES C[C@@H]([NH3+])C(=O)[O-]
- Na(+) [sodium(1+)] (inside): CHEBI:29101; formula Na, charge 1; SMILES [Na+]
Right side:
- D-alanine [D-alanine zwitterion] (outside): CHEBI:57416; formula C3H7NO2, charge 0; SMILES C[C@@H]([NH3+])C(=O)[O-]
- Na(+) [sodium(1+)] (outside): CHEBI:29101; formula Na, charge 1; SMILES [Na+]
Reaction SMILES (left to right): C[C@@H]([NH3+])C(=O)[O-].[Na+]>>C[C@@H]([NH3+])C(=O)[O-].[Na+]
Status: approved, transport across a membrane, chemically balanced.

Enzymes curated in Swiss-Prot (2 proteins, 2 organisms):
- Methanococcus maripaludis (strain DSM 14266 / JCM 13030 / NBRC 101832 / S2 / LL): agcS, Sodium/alanine symporter AgcS (Q6LX42; physiological direction right-to-left; experimental; PMID:30659158, PMID:15659675)
- Pseudoalteromonas haloplanktis (Alteromonas haloplanktis): dagA, Na(+)-linked D-alanine glycine permease (P30144; physiological direction right-to-left; experimental; PMID:1447975, PMID:3512524)

Literature: PMID:15659675, PMID:1447975, PMID:30659158
